# SMN-PolII-RHA complex

Organism: Homo sapiens

## Subunits
Probable ATP-dependent RNA helicase DDX20 (DDX20, UniProt Q9UHI6), EC 3.6.4.13. The SMN complex plays an essential role in spliceosomal snRNP assembly in the cytoplasm and is required for pre-mRNA splicing in the nucleus. It may also play a role in the metabolism of snoRNPs.
ATP-dependent RNA helicase A (DHX9, UniProt Q08211), EC 3.6.4.13. Unwinds double-stranded DNA and RNA in a 3' to 5' direction. Alteration of secondary structure may subsequently influence interactions with proteins or other nucleic acids. Functions as a transcriptional activator. Component of the CRD-mediated complex that promotes MYC mRNA stability. Involved with LARP6 in the stabilization of type I collagen mRNAs for CO1A1 and CO1A2.
Gem-associated protein 4 (GEMIN4, UniProt P57678). The SMN complex plays a catalyst role in the assembly of small nuclear ribonucleoproteins (snRNPs), the building blocks of the spliceosome. Thereby, plays an important role in the splicing of cellular pre-mRNAs. Most spliceosomal snRNPs contain a common set of Sm proteins SNRPB, SNRPD1, SNRPD2, SNRPD3, SNRPE, SNRPF and SNRPG that assemble in a heptameric protein ring on the Sm site of the small nuclear RNA to form the core snRNP. In the cytosol, the Sm proteins SNRPD1, SNRPD2, SNRPE, SNRPF and SNRPG are trapped in an inactive 6S pICln-Sm complex by the chaperone CLNS1A that controls the assembly of the core snRNP. Dissociation by the SMN complex of CLNS1A from the trapped Sm proteins and their transfer to an SMN-Sm complex triggers the assembly of core snRNPs and their transport to the nucleus.
Transcription initiation factor IIB (GTF2B, UniProt Q00403). General factor that plays a major role in the activation of eukaryotic genes transcribed by RNA polymerase II.
DNA-directed RNA polymerase II subunit RPB1 (POLR2A, UniProt P24928), EC 2.7.7.6; 2.7.7.48. DNA-dependent RNA polymerase catalyzes the transcription of DNA into RNA using the four ribonucleoside triphosphates as substrates. Largest and catalytic component of RNA polymerase II which synthesizes mRNA precursors and many functional non-coding RNAs. Forms the polymerase active center together with the second largest subunit. Pol II is the central component of the basal RNA polymerase II transcription machinery. It is composed of mobile elements that move relative to each other. RPB1 is part of the core element with the central large cleft, the clamp element that moves to open and close the cleft and the jaws that are thought to grab the incoming DNA template. At the start of transcription, a single stranded DNA template strand of the promoter is positioned within the central active site cleft of Pol II. A bridging helix emanates from RPB1 and crosses the cleft near the catalytic site and is thought to promote translocation of Pol II by acting as a ratchet that moves the RNA-DNA hybrid through the active site by switching from straight to bent conformations at each step of nucleotide addition. During transcription elongation, Pol II moves on the template as the transcript elongates. Elongation is influenced by the phosphorylation status of the C-terminal domain (CTD) of Pol II largest subunit (RPB1), which serves as a platform for assembly of factors that regulate transcription initiation, elongation, termination and mRNA processing. Acts as a RNA-dependent RNA polymerase when associated with small delta antigen of Hepatitis delta virus, acting both as a replicate and transcriptase for the viral RNA circular genome.
Gem-associated protein 2 (GEMIN2, UniProt O14893). The SMN complex plays a catalyst role in the assembly of small nuclear ribonucleoproteins (snRNPs), the building blocks of the spliceosome. Thereby, plays an important role in the splicing of cellular pre-mRNAs. Most spliceosomal snRNPs contain a common set of Sm proteins SNRPB, SNRPD1, SNRPD2, SNRPD3, SNRPE, SNRPF and SNRPG that assemble in a heptameric protein ring on the Sm site of the small nuclear RNA to form the core snRNP. In the cytosol, the Sm proteins SNRPD1, SNRPD2, SNRPE, SNRPF and SNRPG are trapped in an inactive 6S pICln-Sm complex by the chaperone CLNS1A that controls the assembly of the core snRNP. Dissociation by the SMN complex of CLNS1A from the trapped Sm proteins and their transfer to an SMN-Sm complex triggers the assembly of core snRNPs and their transport to the nucleus.
Small nuclear ribonucleoprotein-associated proteins B and B' (SNRPB, UniProt P14678). Core component of the spliceosomal U1, U2, U4 and U5 small nuclear ribonucleoproteins (snRNPs), the building blocks of the spliceosome. Thereby, plays an important role in the splicing of cellular pre-mRNAs. Most spliceosomal snRNPs contain a common set of Sm proteins SNRPB, SNRPD1, SNRPD2, SNRPD3, SNRPE, SNRPF and SNRPG that assemble in an heptameric protein ring on the Sm site of the small nuclear RNA to form the core snRNP. As part of the U7 snRNP it is involved in histone 3'-end processing.
U2 small nuclear ribonucleoprotein B'' (SNRPB2, UniProt P08579). Involved in pre-mRNA splicing. This protein is associated with snRNP U2. It binds stem loop IV of U2 snRNA only in presence of the U2A' protein.
Small nuclear ribonucleoprotein-associated protein N (SNRPN, UniProt P63162). May be involved in tissue-specific alternative RNA processing events.
TATA-box-binding protein (TBP, UniProt P20226). General transcription factor that functions at the core of the DNA-binding multiprotein factor TFIID. Binding of TFIID to the TATA box is the initial transcriptional step of the pre-initiation complex (PIC), playing a role in the activation of eukaryotic genes transcribed by RNA polymerase II. Component of the transcription factor SL1/TIF-IB complex, which is involved in the assembly of the PIC (preinitiation complex) during RNA polymerase I-dependent transcription. The rate of PIC formation probably is primarily dependent on the rate of association of SL1 with the rDNA promoter. SL1 is involved in stabilization of nucleolar transcription factor 1/UBTF on rDNA.